Kinetic measurements of one enzymatic reaction
Homo sapiens: cocaine esterase (EC 3.1.1.84), CES2 (O00748). Source: Purification and cloning of a broad substrate specificity human liver carboxylesterase that catalyzes the hydrolysis of cocaine and heroin (PMID 9169443).
  forward direction; tissue liver; rate law Michaelis-Menten; 37 °C; concentration(Cocaine) 0.0001 to 0.005 M, Km(Cocaine) 0.00039 M, concentration(unknown compound) 2.083e-05 katal l^-1, kcat/Km(Cocaine) 306.7 M^-1 s^-1

Reaction: H2O + Cocaine <-> Benzoate + Ecgonine methyl ester (SABIO-RK)